# SAGA complex
Type: complex
Organism: Homo sapiens
Identifier: SIGNOR-C465
Members: ATXN7, SUPT3H, TADA3, TAF5L, SUPT7L, TAF10, ATXN7L3, TAF1A, TAF12, TAF9, TAF2, TAF8, TADA2B, SUPT20H, KAT2A, KAT2B, TADA1, SGF29, ENY2, USP22, TRRAP, TAF6L

Targets:
SAGA complex (complex) up-regulates Transcritpional_activation (phenotype) (indirect). PMID 15970593
SAGA complex (complex) down-regulates Chromatine_condensation (phenotype) (indirect). PMID 15970593
SAGA complex (complex) down-regulates the activity of H3-2 by acetylation at Lys15, Lys10. PMID 34811519
SAGA complex (complex) down-regulates the activity of H3-3A by acetylation at Lys10, Lys15. PMID 34811519
SAGA complex (complex) down-regulates the activity of H3-4 by acetylation at Lys15, Lys10. PMID 34811519
SAGA complex (complex) down-regulates the activity of H3-5 by acetylation at Lys10, Lys15. PMID 34811519
SAGA complex (complex) down-regulates the activity of H3C1 by acetylation at Lys10, Lys15. PMID 34811519
SAGA complex (complex) down-regulates the activity of H3C15 by acetylation at Lys15, Lys10. PMID 34811519
SAGA complex (complex) down-regulates the activity of H3Y1 by acetylation at Lys10. PMID 34811519
SAGA complex (complex) down-regulates the activity of H3Y2 by acetylation at Lys10. PMID 34811519
SAGA complex (complex) down-regulates the activity of Histone H3 (protein family) by acetylation. PMID 34811519